Relations of Homo sapiens LTK in Comparative Toxicogenomics Database, through Pathway Commons
Gene-to-gene relations here were derived automatically, often by joining two papers through a shared chemical. They need not mean that one gene acts on the other.

LTK is affected by Arsenic [PMID 24525453]; CGP 52608 [PMID 28238834]; all-trans-retinoic acid [PMID 23724009]; amosite asbestos [PMID 29626692]; aristolochic acid A [PMID 33212167]; arsenite(3-) [PMID 23974009]; benzo[a]pyrene [PMID 27901495]; crocidolite asbestos [PMID 29626692]; diazinon [PMID 22964155]; fulvestrant [PMID 31601247]; perfluorooctanoic acid [PMID 36326898]; rifampicin [PMID 24552687]; triclosan [PMID 30510588]; valproic acid [PMID 23179753, 28001369, 29154799].
LTK is in a complex with RORA.